Air Pollutants (part 12 of 49)
Mus musculus, Comparative Toxicogenomics Database, MeSH D000393

- [Air Pollutants results in increased abundance of Particulate Matter] which results in increased expression of DEK mRNA (PMID 32579111)
- [Air Pollutants results in increased abundance of Particulate Matter] which results in increased expression of DENND10 mRNA (PMID 32579111)
- [Air Pollutants results in increased abundance of Particulate Matter] which results in increased expression of DENND1A mRNA (PMID 32579111)
- [Air Pollutants results in increased abundance of Ozone] which results in decreased expression of DENND1B mRNA (PMID 27106289)
- [Air Pollutants results in increased abundance of [Ozone co-treated with Soot]] which results in decreased expression of DENND1C mRNA (PMID 34911549)
- [Air Pollutants results in increased abundance of Particulate Matter] which results in increased expression of DENND1C mRNA (PMID 34416640)
- [Air Pollutants results in increased abundance of [Ozone co-treated with Soot]] which results in decreased expression of DENND2A mRNA (PMID 34911549)
- [Air Pollutants results in increased abundance of [Ozone co-treated with Soot]] which results in decreased expression of DENND2C mRNA (PMID 34911549)
- [Air Pollutants results in increased abundance of [Ozone co-treated with Soot]] which results in decreased expression of DENND3 mRNA (PMID 34911549)
- [Air Pollutants results in increased abundance of Ozone] which results in decreased expression of DENND3 mRNA (PMID 34911549)
- [Air Pollutants results in increased abundance of [Ozone co-treated with Soot]] which results in decreased expression of DENND4B mRNA (PMID 34911549)
- [Air Pollutants results in increased abundance of [Ozone co-treated with Soot]] which results in decreased expression of DENND5A mRNA (PMID 34911549)
- [Air Pollutants results in increased abundance of [Ozone co-treated with Soot]] which results in decreased expression of DENND5B mRNA (PMID 34911549)
- [Air Pollutants results in increased abundance of Particulate Matter] which results in increased expression of DENND6B mRNA (PMID 32579111)
- [Air Pollutants results in increased abundance of [Ozone co-treated with Soot]] which results in increased expression of DEPDC1A mRNA (PMID 34911549)
- [Air Pollutants results in increased abundance of Ozone] which results in increased expression of DEPDC1A mRNA (PMID 27106289, 34911549)
- [Air Pollutants results in increased abundance of Particulate Matter] which results in decreased expression of DEPDC1A mRNA (PMID 36008994)
- [Air Pollutants results in increased abundance of [Ozone co-treated with Soot]] which results in increased expression of DEPDC1B mRNA (PMID 34911549)
- [Air Pollutants results in increased abundance of Ozone] which results in increased expression of DEPDC1B mRNA (PMID 27106289, 34911549)
- [Air Pollutants results in increased abundance of Particulate Matter] which results in decreased expression of DEPDC1B mRNA (PMID 36008994)
- [Air Pollutants results in increased abundance of Particulate Matter] which results in increased expression of DEPP1 mRNA (PMID 32846909)
- [Air Pollutants results in increased abundance of [Ozone co-treated with Soot]] which results in increased expression of DERA mRNA (PMID 34911549)
- [Air Pollutants results in increased abundance of Ozone] which results in increased expression of DERA mRNA (PMID 34911549)
- [Air Pollutants results in increased abundance of Particulate Matter] which results in decreased expression of DERL3 mRNA (PMID 29883952)
- [Air Pollutants results in increased abundance of Ozone] which results in decreased expression of DES mRNA (PMID 34911549)
- [Air Pollutants results in increased abundance of Particulate Matter] which results in increased expression of DES mRNA (PMID 32780721)
- [Air Pollutants results in increased abundance of [Ozone co-treated with Soot]] which results in increased expression of DEUP1 mRNA (PMID 34911549)
- [Air Pollutants results in increased abundance of Ozone] which results in increased expression of DEUP1 mRNA (PMID 34911549)
- [Air Pollutants results in increased abundance of Soot] which results in increased expression of DEUP1 mRNA (PMID 34911549)
- [Air Pollutants results in increased abundance of Particulate Matter] which results in decreased expression of DGAT1 mRNA (PMID 39180775)
- [Air Pollutants results in increased abundance of [Ozone co-treated with Soot]] which results in decreased expression of DGAT2 mRNA (PMID 34911549)
- [Air Pollutants results in increased abundance of Ozone] which results in decreased expression of DGAT2 mRNA (PMID 34911549)
- [Air Pollutants results in increased abundance of Particulate Matter] which results in increased expression of DGCR2 mRNA (PMID 32579111)
- [Air Pollutants results in increased abundance of [Ozone co-treated with Soot]] which results in decreased expression of DGKA mRNA (PMID 34911549)
- [Air Pollutants results in increased abundance of Particulate Matter] which results in increased expression of DGKB mRNA (PMID 29883952)
- [Air Pollutants results in increased abundance of Particulate Matter] which results in increased expression of DGKQ mRNA (PMID 32579111)
- [Air Pollutants results in increased abundance of Ozone] which results in decreased expression of DGKZ mRNA (PMID 34911549)
- [Air Pollutants results in increased abundance of Particulate Matter] which results in increased expression of DGKZ mRNA (PMID 32579111)
- [Air Pollutants results in increased abundance of [Ozone co-treated with Soot]] which results in increased expression of DGLUCY mRNA (PMID 34911549)
- [Air Pollutants results in increased abundance of Particulate Matter] which results in decreased expression of DHCR24 mRNA (PMID 32780721)
- [Air Pollutants results in increased abundance of Particulate Matter] which results in increased expression of DHCR24 mRNA (PMID 32579111)
- [Air Pollutants results in increased abundance of [Ozone co-treated with Soot]] which results in increased expression of DHCR7 mRNA (PMID 34911549)
- [Air Pollutants results in increased abundance of Ozone] which results in increased expression of DHCR7 mRNA (PMID 34911549)
- [Air Pollutants results in increased abundance of Particulate Matter] which results in decreased expression of DHCR7 mRNA (PMID 29883952)
- [Air Pollutants results in increased abundance of [Ozone co-treated with Soot]] which results in increased expression of DHFR mRNA (PMID 34911549)
- [Air Pollutants results in increased abundance of [Ozone co-treated with Soot]] which results in decreased expression of DHODH mRNA (PMID 34911549)
- [Air Pollutants results in increased abundance of Ozone] which results in decreased expression of DHRS11 mRNA (PMID 34911549)
- [Air Pollutants results in increased abundance of [Ozone co-treated with Soot]] which results in increased expression of DHRS4 mRNA (PMID 34911549)
- [Air Pollutants results in increased abundance of [Ozone co-treated with Soot]] which results in increased expression of DHRS7B mRNA (PMID 34911549)
- [Air Pollutants results in increased abundance of Ozone] which results in decreased expression of DHRS7C mRNA (PMID 34911549)
- [Air Pollutants results in increased abundance of Particulate Matter] which results in increased expression of DHRS9 mRNA (PMID 34356074)
- [Air Pollutants results in increased abundance of Soot] which results in increased expression of DHRS9 mRNA (PMID 34911549)
- [Air Pollutants results in increased abundance of [Ozone co-treated with Soot]] which results in increased expression of DHX30 mRNA (PMID 34911549)
- [Air Pollutants results in increased abundance of Ozone] which affects the expression of DHX30 mRNA (PMID 34911549)
- [Air Pollutants results in increased abundance of Soot] which results in increased expression of DHX30 mRNA (PMID 34911549)
- [Air Pollutants results in increased abundance of Particulate Matter] which results in increased expression of DHX35 mRNA (PMID 32579111)
- [Air Pollutants results in increased abundance of Particulate Matter] which results in increased expression of DHX38 mRNA (PMID 32579111)
- [Air Pollutants results in increased abundance of [Ozone co-treated with Soot]] which results in decreased expression of DHX58 mRNA (PMID 34911549)
- [Air Pollutants results in increased abundance of Particulate Matter] which results in increased expression of DIAPH1 mRNA (PMID 32579111)
- [Air Pollutants results in increased abundance of [Ozone co-treated with Soot]] which results in increased expression of DIAPH3 mRNA (PMID 34911549)
- [Air Pollutants results in increased abundance of Ozone] which results in increased expression of DIAPH3 mRNA (PMID 34911549)
- [Air Pollutants results in increased abundance of Particulate Matter] which results in decreased expression of DIAPH3 mRNA (PMID 36008994)
- [Air Pollutants results in increased abundance of Particulate Matter] which results in increased expression of DIDO1 mRNA (PMID 32579111)
- [Air Pollutants results in increased abundance of Ozone] which results in increased expression of DIO3 mRNA (PMID 27106289)
- [Air Pollutants results in increased abundance of [Ozone co-treated with Soot]] which results in decreased expression of DIPK2A mRNA (PMID 34911549)
- [Air Pollutants results in increased abundance of [Ozone co-treated with Soot]] which results in decreased expression of DIPK2B mRNA (PMID 34911549)
- [Air Pollutants results in increased abundance of Particulate Matter] which results in decreased expression of DIRAS1 mRNA (PMID 29883952)
- [Air Pollutants results in increased abundance of [Ozone co-treated with Soot]] which results in decreased expression of DIRAS2 mRNA (PMID 34911549)
- [Air Pollutants results in increased abundance of Ozone] which results in decreased expression of DIRAS2 mRNA (PMID 34911549)
- [Air Pollutants results in increased abundance of [Ozone co-treated with Soot]] which results in decreased expression of DIXDC1 mRNA (PMID 34911549)
- [Air Pollutants results in increased abundance of Ozone] which results in decreased expression of DIXDC1 mRNA (PMID 27106289)
- [Air Pollutants results in increased abundance of Particulate Matter] which results in decreased expression of DKK1 mRNA (PMID 34327871)
- [Air Pollutants results in increased abundance of Particulate Matter] which results in decreased expression of DKK2 mRNA (PMID 29883952)
- [Air Pollutants results in increased abundance of [Ozone co-treated with Soot]] which results in decreased expression of DKK3 mRNA (PMID 34911549)
- [Air Pollutants results in increased abundance of [Ozone co-treated with Soot]] which results in decreased expression of DLC1 mRNA (PMID 34911549)
- [Air Pollutants results in increased abundance of Particulate Matter] which results in increased expression of DLD mRNA (PMID 32579111)
- [Air Pollutants results in increased abundance of [Ozone co-treated with Soot]] which results in increased expression of DLEC1 mRNA (PMID 34911549)
- [Air Pollutants results in increased abundance of Ozone] which results in decreased expression of DLEU2 mRNA (PMID 27106289)
- [Air Pollutants results in increased abundance of [Ozone co-treated with Soot]] which results in decreased expression of DLG4 mRNA (PMID 34911549)
- [Air Pollutants results in increased abundance of Particulate Matter] which results in decreased expression of DLG4 protein (PMID 39180775)
- [Air Pollutants results in increased abundance of Particulate Matter] which results in increased expression of DLGAP2 mRNA (PMID 32579111)
- [Air Pollutants results in increased abundance of Particulate Matter] which results in increased expression of DLGAP3 mRNA (PMID 32579111)
- [Air Pollutants results in increased abundance of Particulate Matter] which results in increased expression of DLGAP4 mRNA (PMID 32579111)
- [Air Pollutants results in increased abundance of [Ozone co-treated with Soot]] which results in increased expression of DLGAP5 mRNA (PMID 34911549)
- [Air Pollutants results in increased abundance of Ozone] which results in decreased expression of DLGAP5 mRNA (PMID 27106289)
- [Air Pollutants results in increased abundance of Ozone] which results in increased expression of DLGAP5 mRNA (PMID 27106289, 34911549)
- [Air Pollutants results in increased abundance of Particulate Matter] which results in decreased expression of DLGAP5 mRNA (PMID 36008994)
- [Air Pollutants results in increased abundance of [Ozone co-treated with Soot]] which results in decreased expression of DLL4 mRNA (PMID 34911549)
- [Air Pollutants results in increased abundance of Ozone] which results in decreased expression of DLL4 mRNA (PMID 34911549)
- [Air Pollutants results in increased abundance of Particulate Matter] which affects the expression of DLX1 mRNA (PMID 32636363)
- [Air Pollutants results in increased abundance of Ozone] which results in increased expression of DLX3 mRNA (PMID 27106289)
- [Air Pollutants results in increased abundance of [Ozone co-treated with Soot]] which results in increased expression of DLX4 mRNA (PMID 34911549)
- [Air Pollutants results in increased abundance of Ozone] which results in increased expression of DLX4 mRNA (PMID 34911549)
- [Air Pollutants results in increased abundance of Ozone] which results in decreased expression of DMAC2 mRNA (PMID 27106289)
- [Air Pollutants results in increased abundance of Ozone] which results in decreased expression of DMC1 mRNA (PMID 27106289)
- [Air Pollutants results in increased abundance of Particulate Matter] which affects the expression of DMC1 mRNA (PMID 32636363)
- [Air Pollutants results in increased abundance of Ozone] which results in decreased expression of DMD mRNA (PMID 27106289)
- [Air Pollutants results in increased abundance of Particulate Matter] which results in increased expression of DMD mRNA (PMID 32780721)
- [Air Pollutants results in increased abundance of [Ozone co-treated with Soot]] which results in increased expression of DMKN mRNA (PMID 34911549)
- [Air Pollutants results in increased abundance of Ozone] which results in decreased expression of DMPK mRNA (PMID 34911549)
- [Air Pollutants results in increased abundance of Ozone] which results in increased expression of DMPK mRNA (PMID 27106289)
- [Air Pollutants results in increased abundance of [Ozone co-treated with Soot]] which results in increased expression of DMRT2 mRNA (PMID 34911549)
- [Air Pollutants results in increased abundance of Ozone] which results in decreased expression of DMRTB1 mRNA (PMID 27106289)
- [Air Pollutants results in increased abundance of Ozone] which results in increased expression of DMXL2 mRNA (PMID 27106289)
- [Air Pollutants results in increased abundance of [Ozone co-treated with Soot]] which results in increased expression of DNA2 mRNA (PMID 34911549)
- [Air Pollutants results in increased abundance of [Ozone co-treated with Soot]] which results in increased expression of DNAAF1 mRNA (PMID 34911549)
- [Air Pollutants results in increased abundance of [Ozone co-treated with Soot]] which results in increased expression of DNAAF10 mRNA (PMID 34911549)
- [Air Pollutants results in increased abundance of [Ozone co-treated with Soot]] which results in increased expression of DNAAF2 mRNA (PMID 34911549)
- [Air Pollutants results in increased abundance of [Ozone co-treated with Soot]] which results in increased expression of DNAAF4 mRNA (PMID 34911549)
- [Air Pollutants results in increased abundance of Ozone] which results in increased expression of DNAAF6 mRNA (PMID 34911549)
- [Air Pollutants results in increased abundance of Ozone] which results in decreased expression of DNAH2 mRNA (PMID 34911549)
- [Air Pollutants results in increased abundance of Ozone] which results in decreased expression of DNAH6 mRNA (PMID 34911549)
- [Air Pollutants results in increased abundance of Particulate Matter] which results in decreased expression of DNAH7A mRNA (PMID 29883952)
- [Air Pollutants results in increased abundance of [Ozone co-treated with Soot]] which results in increased expression of DNAI2 mRNA (PMID 34911549)
- [Air Pollutants results in increased abundance of [Ozone co-treated with Soot]] which results in increased expression of DNAI4 mRNA (PMID 34911549)
- [Air Pollutants results in increased abundance of Soot] which results in increased expression of DNAJA1 mRNA (PMID 34911549)
- [Air Pollutants results in increased abundance of Particulate Matter] which results in increased expression of DNAJA2 mRNA (PMID 32579111)
- [Air Pollutants results in increased abundance of Soot] which results in increased expression of DNAJB1 mRNA (PMID 34911549)
- [Air Pollutants results in increased abundance of [Ozone co-treated with Soot]] which results in increased expression of DNAJB13 mRNA (PMID 34911549)
- [Air Pollutants results in increased abundance of [Ozone co-treated with Soot]] which results in decreased expression of DNAJB5 mRNA (PMID 34911549)
- [Air Pollutants results in increased abundance of [Ozone co-treated with Soot]] which results in increased expression of DNAJC15 mRNA (PMID 34911549)
- [Air Pollutants results in increased abundance of Particulate Matter] which results in increased expression of DNAJC15 mRNA (PMID 32579111)
- [Air Pollutants results in increased abundance of Particulate Matter] which results in increased expression of DNAJC16 mRNA (PMID 32579111)
- [Air Pollutants results in increased abundance of [Ozone co-treated with Soot]] which results in increased expression of DNAJC2 mRNA (PMID 34911549)
- [Air Pollutants results in increased abundance of Ozone] which results in decreased expression of DNAJC28 mRNA (PMID 27106289)
- [Air Pollutants results in increased abundance of [Ozone co-treated with Soot]] which results in increased expression of DNAJC9 mRNA (PMID 34911549)
- [Air Pollutants results in increased abundance of [Ozone co-treated with Soot]] which results in increased expression of DNALI1 mRNA (PMID 34911549)
- [Air Pollutants results in increased abundance of [Ozone co-treated with Soot]] which results in decreased expression of DNASE1L2 mRNA (PMID 34911549)
- [Air Pollutants results in increased abundance of Ozone] which results in decreased expression of DNASE1L3 mRNA (PMID 34911549)
- [Air Pollutants results in increased abundance of Particulate Matter] which results in increased expression of DNM1 mRNA (PMID 32579111)
- [Air Pollutants results in increased abundance of Particulate Matter] which results in increased expression of DNM1L protein (PMID 33780121)
- [Air Pollutants results in increased abundance of Particulate Matter] which results in increased expression of DNM2 mRNA (PMID 32579111)
- [Air Pollutants results in increased abundance of Ozone] which results in decreased expression of DNM3 mRNA (PMID 27106289)
- [Air Pollutants results in increased abundance of Particulate Matter] which results in increased expression of DNM3 mRNA (PMID 29883952)
- [Air Pollutants results in increased abundance of Particulate Matter] which results in increased expression of DNMBP mRNA (PMID 32579111)
- [Air Pollutants results in increased abundance of [Ozone co-treated with Soot]] which results in increased expression of DNMT1 mRNA (PMID 34911549)
- [Air Pollutants results in increased abundance of Ozone] which results in increased expression of DNMT1 mRNA (PMID 34911549)
- [Air Pollutants results in increased abundance of Ozone] which results in increased expression of DNPEP mRNA (PMID 34911549)
- [Air Pollutants results in increased abundance of Particulate Matter] which results in decreased expression of DNPEP mRNA (PMID 29883952)
- [Air Pollutants results in increased abundance of [Ozone co-treated with Soot]] which results in increased expression of DNPH1 mRNA (PMID 34911549)
- [Air Pollutants results in increased abundance of Ozone] which results in increased expression of DNPH1 mRNA (PMID 34911549)
- [Air Pollutants results in increased abundance of Ozone] which results in increased expression of DOC2B mRNA (PMID 34911549)
- [Air Pollutants results in increased abundance of Particulate Matter] which affects the expression of DOC2B mRNA (PMID 32636363)
- [Air Pollutants results in increased abundance of Ozone] which results in decreased expression of DOC2G mRNA (PMID 34911549)
- [Air Pollutants results in increased abundance of [Ozone co-treated with Soot]] which results in decreased expression of DOCK10 mRNA (PMID 34911549)
- [Air Pollutants results in increased abundance of [Ozone co-treated with Soot]] which results in decreased expression of DOCK11 mRNA (PMID 34911549)
- [Air Pollutants results in increased abundance of [Ozone co-treated with Soot]] which results in decreased expression of DOCK2 mRNA (PMID 34911549)
- [Air Pollutants results in increased abundance of [Ozone co-treated with Soot]] which results in decreased expression of DOCK4 mRNA (PMID 34911549)
- [Air Pollutants results in increased abundance of Ozone] which results in decreased expression of DOCK4 mRNA (PMID 27106289)
- [Air Pollutants results in increased abundance of [Ozone co-treated with Soot]] which results in decreased expression of DOCK9 mRNA (PMID 34911549)
- [Air Pollutants results in increased abundance of Ozone] which results in decreased expression of DOCK9 mRNA (PMID 27106289)
- [Air Pollutants results in increased abundance of Particulate Matter] which results in increased expression of DOCK9 mRNA (PMID 34356074)
- [Air Pollutants results in increased abundance of Ozone] which results in increased expression of DONSON mRNA (PMID 34911549)
- [Air Pollutants results in increased abundance of Ozone] which results in increased expression of DOPEY2 mRNA (PMID 27106289)
- [Air Pollutants results in increased abundance of Particulate Matter] which results in increased expression of DOT1L mRNA (PMID 32579111)
- [Air Pollutants results in increased abundance of [Ozone co-treated with Soot]] which results in decreased expression of DPEP1 mRNA (PMID 34911549)
- [Air Pollutants results in increased abundance of Ozone] which results in decreased expression of DPEP1 mRNA (PMID 34911549)
- [Air Pollutants results in increased abundance of [Ozone co-treated with Soot]] which results in increased expression of DPF1 mRNA (PMID 34911549)
- [Air Pollutants results in increased abundance of [Ozone co-treated with Soot]] which results in decreased expression of DPF2 mRNA (PMID 34911549)
- [Air Pollutants results in increased abundance of Soot] which results in decreased expression of DPH2 mRNA (PMID 34911549)
- [Air Pollutants results in increased abundance of Particulate Matter] which results in increased expression of DPH3 mRNA (PMID 32579111)
- [Air Pollutants results in increased abundance of [Ozone co-treated with Soot]] which results in decreased expression of DPP4 mRNA (PMID 34911549)
- [Air Pollutants results in increased abundance of [Ozone co-treated with Soot]] which results in decreased expression of DPP6 mRNA (PMID 34911549)
- [Air Pollutants results in increased abundance of [Ozone co-treated with Soot]] which results in increased expression of DPP9 mRNA (PMID 34911549)
- [Air Pollutants results in increased abundance of Ozone] which results in increased expression of DPP9 mRNA (PMID 34911549)
- [Air Pollutants results in increased abundance of Particulate Matter] which results in increased expression of DPP9 mRNA (PMID 32579111)
- [Air Pollutants results in increased abundance of [Ozone co-treated with Soot]] which results in decreased expression of DPT mRNA (PMID 34911549)
- [Air Pollutants results in increased abundance of Ozone] which results in decreased expression of DPT mRNA (PMID 34911549)
- [Air Pollutants results in increased abundance of [Ozone co-treated with Soot]] which results in increased expression of DPY19L2 mRNA (PMID 34911549)
- [Air Pollutants results in increased abundance of Ozone] which results in increased expression of DPY19L2 mRNA (PMID 34911549)
- [Air Pollutants results in increased abundance of Particulate Matter] which results in increased expression of DPY30 mRNA (PMID 32579111)
- [Air Pollutants results in increased abundance of [Ozone co-treated with Soot]] which results in decreased expression of DPYD mRNA (PMID 34911549)
- [Air Pollutants results in increased abundance of [Ozone co-treated with Soot]] which results in decreased expression of DPYSL2 mRNA (PMID 34911549)
- [Air Pollutants results in increased abundance of Particulate Matter] which results in increased expression of DPYSL4 mRNA (PMID 32579111)
- [Air Pollutants results in increased abundance of [Ozone co-treated with Soot]] which results in decreased expression of DPYSL5 mRNA (PMID 34911549)
- [Air Pollutants results in increased abundance of Ozone] which results in decreased expression of DPYSL5 mRNA (PMID 34911549)
- [Air Pollutants results in increased abundance of Particulate Matter] which results in increased expression of DRAM1 mRNA (PMID 30682754)
- [Air Pollutants results in increased abundance of Ozone] which results in decreased expression of DRD4 mRNA (PMID 27106289)
- [Air Pollutants results in increased abundance of [Ozone co-treated with Soot]] which results in increased expression of DSCC1 mRNA (PMID 34911549)
- [Air Pollutants results in increased abundance of Ozone] which results in increased expression of DSCC1 mRNA (PMID 27106289, 34911549)
- [Air Pollutants results in increased abundance of Ozone] which results in increased expression of DSG1B mRNA (PMID 27106289)
- [Air Pollutants results in increased abundance of [Ozone co-treated with Soot]] which results in increased expression of DSN1 mRNA (PMID 34911549)
- [Air Pollutants results in increased abundance of Ozone] which results in increased expression of DSN1 mRNA (PMID 34911549)
- [Air Pollutants results in increased abundance of Particulate Matter] which results in decreased expression of DSN1 mRNA (PMID 36008994)
- [Air Pollutants results in increased abundance of [Ozone co-treated with Soot]] which results in decreased expression of DST mRNA (PMID 34911549)
- [Air Pollutants results in increased abundance of Particulate Matter] which results in increased expression of DSTN mRNA (PMID 32579111)
- [Air Pollutants results in increased abundance of [Ozone co-treated with Soot]] which results in increased expression of DTL mRNA (PMID 34911549)
- [Air Pollutants results in increased abundance of Ozone] which results in increased expression of DTL mRNA (PMID 27106289, 34911549)
- [Air Pollutants results in increased abundance of Particulate Matter] which results in decreased expression of DTL mRNA (PMID 36008994)
- [Air Pollutants results in increased abundance of Particulate Matter] which results in increased expression of DTNA mRNA (PMID 32780721)
- [Air Pollutants results in increased abundance of [Ozone co-treated with Soot]] which results in increased expression of DTNB mRNA (PMID 34911549)
- [Air Pollutants results in increased abundance of [Ozone co-treated with Soot]] which results in increased expression of DTYMK mRNA (PMID 34911549)
- [Air Pollutants results in increased abundance of [Ozone co-treated with Soot]] which results in increased expression of DUOX2 mRNA (PMID 34911549)
- [Air Pollutants results in increased abundance of Ozone] which results in increased expression of DUOX2 mRNA (PMID 34911549)
- [Air Pollutants results in increased abundance of [Ozone co-treated with Soot]] which results in decreased expression of DUSP1 mRNA (PMID 34911549)
- [Air Pollutants results in increased abundance of Ozone] promotes the reaction [Ovalbumin results in decreased expression of DUSP1 protein] (PMID 24188200)
- [Air Pollutants results in increased abundance of Ozone] which results in decreased expression of DUSP1 mRNA (PMID 34911549)
- [Air Pollutants results in increased abundance of Particulate Matter] which results in decreased expression of DUSP1 mRNA (PMID 39002939)
- [Air Pollutants results in increased abundance of Particulate Matter] which results in increased expression of DUSP1 mRNA (PMID 32846909)
- SB 239063 inhibits the reaction [[Air Pollutants results in increased abundance of Ozone] promotes the reaction [Ovalbumin results in decreased expression of DUSP1 protein]] (PMID 24188200)
- [Air Pollutants results in increased abundance of Particulate Matter] which results in increased expression of DUSP10 mRNA (PMID 34356074)
- [Air Pollutants results in increased abundance of [Ozone co-treated with Soot]] which results in decreased expression of DUSP11 mRNA (PMID 34911549)
- [Air Pollutants results in increased abundance of Ozone] which results in increased expression of DUSP13B mRNA (PMID 27106289)
- [Air Pollutants results in increased abundance of Particulate Matter] which results in increased expression of DUSP16 mRNA (PMID 36008994)
- [Air Pollutants results in increased abundance of [Ozone co-treated with Soot]] which results in decreased expression of DUSP2 mRNA (PMID 34911549)
- [Air Pollutants results in increased abundance of Ozone] which results in decreased expression of DUSP2 mRNA (PMID 34911549)
- [Air Pollutants results in increased abundance of Ozone] which results in decreased expression of DUSP23 mRNA (PMID 34911549)
- [Air Pollutants results in increased abundance of Ozone] which results in decreased expression of DUSP26 mRNA (PMID 27106289)
- [Air Pollutants results in increased abundance of Ozone] which results in decreased expression of DUSP28 mRNA (PMID 34911549)
- [Air Pollutants results in increased abundance of [Ozone co-treated with Soot]] which results in decreased expression of DUSP3 mRNA (PMID 34911549)
- [Air Pollutants results in increased abundance of Ozone] which results in decreased expression of DUSP3 mRNA (PMID 27106289)
- [Air Pollutants results in increased abundance of Particulate Matter] which results in increased expression of DUSP4 mRNA (PMID 36008994)
